Organism: Staphylococcus aureus (strain USA300)

Member: tRNA (guanine-N(7)-)-methyltransferase, gene trmB (SAUSA300_1694), UniProt Q2FFZ0, EC 2.1.1.33
  guanosine(46) in tRNA + S-adenosyl-L-methionine = N(7)-methylguanosine(46) in tRNA + S-adenosyl-L-homocysteine [RHEA:42708]
  Function: Catalyzes the formation of N(7)-methylguanine at position 46 (m7G46) in tRNA.
  Evidence for the pathway: by sequence model

Pathway: N(7)-methylguanine-tRNA biosynthesis (trna modification) in Staphylococcus aureus (strain USA300).
